(2E,6E)-farnesyl-diphosphate diphosphate-lyase [(+)-epicubenol-forming]
KEGG reaction R09617

[Equation]
trans,trans-Farnesyl diphosphate + H2O <=> (+)-Epicubenol + Diphosphate

[Compounds]
  H2O (C00001, H2O)
  Diphosphate (C00013, H4P2O7)
  trans,trans-Farnesyl diphosphate (C00448, C15H28O7P2)
  (+)-Epicubenol (C19744, C15H26O)

[Substrate-product pairs]
  trans,trans-Farnesyl diphosphate / (+)-Epicubenol (RC02783)

[Enzymes]
  (+)-epicubenol synthase (EC 4.2.3.64)

[Cross-references]
  RHEA: 29482
